C1d-C5a:C1c-*:C1b+C6a+O1a-C1b+C6a+O5a
KEGG reaction class RC00406 (atom-type changes at the reaction centre, the different atoms and the matched atoms)

## Substrate-product pairs
* 2-Oxoglutarate / (3S,4S)-3-Hydroxytetradecane-1,3,4-tricarboxylate
* Oxaloacetate / 2-Methylcitrate
* Oxaloacetate / (2S,3S)-2-Hydroxytridecane-1,2,3-tricarboxylate

## Reactions
* 2-Methylcitrate + CoA <=> Propanoyl-CoA + Oxaloacetate + H2O (R00931)
* (2S,3S)-2-Hydroxytridecane-1,2,3-tricarboxylate + CoA <=> Lauroyl-CoA + H2O + Oxaloacetate (R03735)
* (3S,4S)-3-Hydroxytetradecane-1,3,4-tricarboxylate + CoA <=> Lauroyl-CoA + H2O + 2-Oxoglutarate (R03859)

## Pathways
* Propanoate metabolism (rn00640)
* Metabolic pathways (rn01100)
* Microbial metabolism in diverse environments (rn01120)
* Carbon metabolism (rn01200)

## Orthologs
* 2-methylcitrate synthase [EC:2.3.3.5] (K01659)
* 2-methylcitrate synthase [EC:2.3.3.5] (K27797)
